Daconil (cpd07922) in ModelSEED biochemistry

formula C8Cl4N2, charge 0, mass 264.0; SMILES N#Cc1c(Cl)c(Cl)c(Cl)c(C#N)c1Cl; InChIKey CRQQGFGUEAVUIL-UHFFFAOYSA-N

Synonyms: 1,3-Dicyanotetrachlorobenzene; 2,4,5,6-Tetrachloro-3-cyanobenzonitrile; 2,4,5,6-tetrachlorobenzene-1,3-dicarbonitrile; 2,4,5,6-tetrachloroisophthalonitrile; Chlorothalonil; Tetrachloroisophthalonitrile; chlorothalonil; m-TCPN

KEGG C11037; MetaCyc CPD0-1031; ChEBI 3639

Consumed in:
- H2O + Daconil <=> 2 H+ + Cl- + 4-hydroxychlorothalonil (rxn55769)
- GSH + Daconil <=> H+ + Cl- + 4-(glutathion-S-yl)-2,5,6-trichloroisophthalonitril (rxn59416)